SOCS1
Organism: Homo sapiens
Identifier: O15524
Protein name: Suppressor of cytokine signaling 1

Regulation collected from pathway and interaction resources:
1. JAK2 (Tyrosine-protein kinase JAK2) acts on SOCS1 [BioGRID, HINT, HPRD, InnateDB, Lit-BM-17, NetPath, PhosphoPoint, SPIKE, Wang; PMID 10455112, 11713228, 11971965, 28258213, 10064597, 10421843, 19287004, 9202126, 9344848, 11314018, 14522994, 18508766, 10975987]
2. JAK1 (Tyrosine-protein kinase JAK1) acts on SOCS1 [HINT, HPRD, KEGG, NetPath, PhosphoPoint, SPIKE, Wang; PMID 11133764, 29674694, 10707961, 10950967, 10856136]
3. AXL (Tyrosine-protein kinase receptor UFO) activates SOCS1 [HPRD, PhosphoPoint, SignaLink3; PMID 12470648, 23331499]
4. CSF1R (Macrophage colony-stimulating factor 1 receptor) acts on SOCS1 [HINT, HPRD, Lit-BM-17, PhosphoPoint; PMID 10022833, 11297560]
5. ERBB2 (Receptor tyrosine-protein kinase erbB-2) acts on SOCS1 [DOMINO, HINT, PhosphoPoint, SPIKE; PMID 16273093, 22973453]
6. FYN (Tyrosine-protein kinase Fyn) acts on SOCS1 [HPRD, PhosphoPoint, SPIKE; PMID 10022833, 16713569]
7. IGF1R (Insulin-like growth factor 1 receptor) acts on SOCS1 [BioGRID, HPRD, PhosphoPoint; PMID 32700452, 9727029]
8. INSR (Insulin receptor) acts on SOCS1 [BioGRID, HINT, HPRD, Li2012, PhosphoPoint; PMID 11342531, 15169905]
9. IRF1 (Interferon regulatory factor 1) activates SOCS1 [HINT, Wang; PMID 15545275, 19482358]
10. JAK3 (Tyrosine-protein kinase JAK3) acts on SOCS1 [BioGRID, HPRD, PhosphoPoint, Wang; PMID 27144517, 11133764]
11. PTPN6 (Tyrosine-protein phosphatase non-receptor type 6) activates SOCS1 [SIGNOR, SignaLink3; PMID 14551136, 23331499]
12. SRC (Proto-oncogene tyrosine-protein kinase Src) inhibits SOCS1 [PhosphoSite, SIGNOR, Sparser; PMID 31101761, 31557897]
13. BLK (Tyrosine-protein kinase Blk) inhibits SOCS1 [PhosphoSite, SIGNOR; PMID 31101761]
14. EGFR (Epidermal growth factor receptor) acts on SOCS1 [CancerCellMap, HPRD, NetPath, PhosphoPoint, SPIKE, Wang; PMID 12070153]
15. FLT3 (Receptor-type tyrosine-protein kinase FLT3) acts on SOCS1 [HPRD, PhosphoPoint; PMID 10022833]
16. ITK (Tyrosine-protein kinase ITK/TSK) acts on SOCS1 [HPRD, PhosphoPoint; PMID 10022833]
17. KAT2A (Histone acetyltransferase KAT2A) activates SOCS1 [SPIKE; PMID 19339690]
18. KIT (Mast/stem cell growth factor receptor Kit) activates SOCS1 [CancerCellMap, Cui2007, HPRD, Lit-BM-17, NetPath, PhosphoPoint, SPIKE, Wang; PMID 10022833]
19. LYN (Tyrosine-protein kinase Lyn) inhibits SOCS1 [PhosphoSite, SIGNOR; PMID 31101761]
20. MYC (Myc proto-oncogene protein) inhibits SOCS1 [SPIKE; PMID 17093053]
21. PDGFRB (Platelet-derived growth factor receptor beta) acts on SOCS1 [HPRD, PhosphoPoint; PMID 10022833]
22. PIM2 (Serine/threonine-protein kinase pim-2) acts on SOCS1 [HPRD, PhosphoPoint; PMID 11854514]
23. STAT1 (Signal transducer and activator of transcription 1-alpha/beta) activates (majority of sources) or inhibits SOCS1 [SPIKE, Wang; PMID 15240659]
24. TEC (Tyrosine-protein kinase Tec) acts on SOCS1 [HPRD, Lit-BM-17, PhosphoPoint; PMID 9341160]
25. TEK (Angiopoietin-1 receptor) acts on SOCS1 [HPRD, PhosphoPoint; PMID 10022833]
26. TRIM8 (E3 ubiquitin-protein ligase TRIM8) inhibits SOCS1 [HPRD, SPIKE; PMID 12163497]
27. YES1 (Tyrosine-protein kinase Yes) activates (majority of sources) or inhibits SOCS1 [PhosphoSite, SIGNOR; PMID 31101761]
28. Signalling regulators without a cited paper, each activates SOCS1: CCL11, ETS1, IL13, IL2, KITLG, LRBA, NDRG2, STAT2, STAT3, STAT4, STAT5A, STAT5B, STAT6, TLR2 [Wang]
29. Signalling regulators without a cited paper, each inhibits SOCS1: PIAS4 [Wang]
30. STAT3 (Signal transducer and activator of transcription 3) induces transcription of SOCS1 [ExTRI, KEGG, NTNU.Curated, RegNetwork, TRED, TRRUST, DoRothEA confidence A; PMID 10809230, 14630083, 16432158, 18843197, 20003295, 20357037]
31. STAT1 (Signal transducer and activator of transcription 1-alpha/beta) induces transcription of SOCS1 [ExTRI, KEGG, PAZAR, Pavlidis2021, SIGNOR, DoRothEA confidence A; PMID 10820262, 12193701, 12438448, 19482358, 24963279]
32. STAT6 (Signal transducer and activator of transcription 6) induces transcription of SOCS1 [DoRothEA-A, ExTRI, JASPAR, KEGG, PAZAR, SIGNOR, TRRUST, DoRothEA confidence A; PMID 15199062, 17093501, 18342537, 21828071]
33. IRF1 (Interferon regulatory factor 1) induces transcription of SOCS1 [ExTRI, GEREDB, JASPAR, SIGNOR, TRRUST, DoRothEA confidence A; PMID 10820262, 19482358, 20644166]
34. EGR1 (Early growth response protein 1) induces transcription of SOCS1 [ExTRI, NTNU.Curated, PAZAR, Pavlidis2021, DoRothEA confidence D; PMID 15545275]
35. ETS1 (Protein C-ets-1) represses transcription of SOCS1 [ExTRI, NTNU.Curated, PAZAR, RegNetwork, TRED, DoRothEA confidence A; PMID 15199062]
36. GLI1 (Transcription activator GLI1) induces transcription of SOCS1 [ExTRI, NTNU.Curated, TRRUST, DoRothEA confidence D; PMID 24058673]
37. GLI2 (Transcription activator GLI2) induces transcription of SOCS1 [ExTRI, NTNU.Curated, TRRUST, DoRothEA confidence D; PMID 24058673]
38. HIF1A (Hypoxia-inducible factor 1-alpha) induces transcription of SOCS1 [RegNetwork, TRED, TRRUST, DoRothEA confidence A; PMID 20003295]
39. SP1 (Transcription factor Sp1) induces transcription of SOCS1 [ExTRI, GEREDB, HOCOMOCO, JASPAR, TRRUST, DoRothEA confidence A; PMID 20644166]
40. Transcription factors without a cited paper, each regulates transcription of SOCS1: STAT2 [HOCOMOCO, KEGG, ReMap, DoRothEA confidence B]
41. hsa-miR-155-5p targets the mRNA of SOCS1 [miR2Disease, miRTarBase, miRecords, ncRDeathDB; PMID 20354188, 21355095, 22387553, 22771905, 23436936, 24351865, 25998827, 27470349, 27811366, 27817193, 25721573]
42. hsa-miR-142-5p targets the mRNA of SOCS1 [miRTarBase; PMID 26436920, 31949659]
43. hsa-miR-19a targets the mRNA of SOCS1 [miRTarBase; PMID 18728182, 23621248]
44. hsa-miR-221 targets the mRNA of SOCS1 [miRTarBase; PMID 25019494, 33955508]
45. hsa-let-7b-5p targets the mRNA of SOCS1 [miRTarBase; PMID 33005103]
46. hsa-let-7i targets the mRNA of SOCS1 [miRTarBase; PMID 21742974]
47. hsa-miR-155* targets the mRNA of SOCS1 [ncRDeathDB; PMID 25721573]
48. hsa-miR-19b-3p targets the mRNA of SOCS1 [miRTarBase; PMID 18728182]
49. hsa-miR-222-3p targets the mRNA of SOCS1 [miRTarBase; PMID 31637892]
50. hsa-miR-30b-5p targets the mRNA of SOCS1 [miRTarBase; PMID 22387553]
51. hsa-miR-30d-5p targets the mRNA of SOCS1 [miRTarBase; PMID 23231923]
52. hsa-miR-30e-5p;hsa-miR-30e targets the mRNA of SOCS1 [miRTarBase; PMID 32688283]
53. hsa-miR-331 targets the mRNA of SOCS1 [miRTarBase; PMID 36199788]
54. hsa-miR-6794-5p targets the mRNA of SOCS1 [miRTarBase; PMID 38521953]
55. Phosphorylation at Tyr80 by SRC [PhosphoSite, SIGNOR, Sparser; PMID 31557897, 31101761]; YES1 [PhosphoSite, SIGNOR; PMID 31101761]; BLK [PhosphoSite, SIGNOR; PMID 31101761]; LYN [PhosphoSite, SIGNOR; PMID 31101761]
56. Binding partners, no direction known: COMMD1 [HPRD, SPIKE; PMID 17183367]; CRK [HINT, Lit-BM-17; PMID 10022833, 25814554]; ELOC [HINT, HPRD, IntAct, Lit-BM-17, SPIKE; PMID 16643902, 17183367, 29991678, 10051596, 21119685, 22787435]; EPHB2 [KEGG]; GAB2 [Cui2007, Wang]; GRB2 [HPRD, NetPath, Wang; PMID 10022833]; GSK3B [KEGG]; MAP3K5 [HINT, InnateDB; PMID 16407264, 19287004]; MAPK1 [KEGG]; MET [HINT, Lit-BM-17; PMID 25728680, 24728074]; MTOR [KEGG]; PDCD1 [BioGRID, InnateDB; PMID 21263070]; PIK3R1 [HPRD, Lit-BM-17; PMID 10022833, 25814554]; TIRAP [BioGRID, HPRD, InnateDB; PMID 16415872]; VAV2 [CancerCellMap, Cui2007, HPRD, Wang; PMID 10022833]

Intercellular roles and location: intracellular
SIGNOR pathways: IL6 Signaling; LIF in PDAC; Macrophage polarization
NetPath pathways: Epidermal growth factor receptor (EGFR); Interleukin-2 (IL-2); Interleukin-4 (IL-4); Interleukin-5 (IL-5); Kit Receptor; Prolactin; Thyroid-stimulating hormone (TSH)
SignaLink pathways: JAK/STAT